cypermethrin
Cavia, Comparative Toxicogenomics Database, MeSH C017160

Cypermethrin results in increased activity of protein:
- ITPR1 (PMID 16278292)
